# gly-20, Protein GLY-20 (Caenorhabditis elegans)

Lipid-related gene in the LIPID MAPS Proteome Database (LMP008019). Gene ID 179562. UniProt O17560.

Synonyms: CELE_C03E10.4
GO function: alpha-1,6-mannosylglycoprotein 2-beta-N-acetylglucosaminyltransferase activity (IEA)
GO process: oligosaccharide biosynthetic process (IEA); protein N-linked glycosylation (IMP)
GO component: Golgi stack (IEA); integral component of membrane (IEA)
Domains: GlcNAc_II; Nucleotide-diphospho-sugar transferases